(L-alanyl)adenylate (cpd35494) in ModelSEED biochemistry

formula C13H19N6O8P, charge 0, mass 418.302; SMILES C[C@H]([NH3+])C(=O)OP(=O)([O-])OC[C@H]1O[C@@H](n2cnc3c(N)ncnc32)[C@H](O)[C@@H]1O; InChIKey ISYFCRWDMNBLTM-MACXSXHHSA-N

Synonyms: L-alanyl-5'-AMP; L-alanyl-adenylate

MetaCyc CPD-18588; ChEBI 144940

Formed in:
- ATP + L-Alanine + H+ => PPi + (L-alanyl)adenylate (rxn45740)
Consumed in:
- ACP + (L-alanyl)adenylate <=> AMP + H+ + L-alanyl-alanyl-carrier-protein (rxn44124)
- ACP + (L-alanyl)adenylate <=> AMP + H+ (rxn45156)
- (L-alanyl)adenylate + holo-[peptidyl-carrier protein] <=> AMP + H+ + L-alanyl-[peptidyl-carrier protein] (rxn55130)
- (L-alanyl)adenylate + a holo [ClbB polyketide synthase] <=> AMP + H+ (rxn57364)
- (L-alanyl)adenylate + a [SulM alanyl-carrier protein domain] <=> AMP + H+ + an L-alanyl-[SulM alanyl-carrier protein domain] (rxn58182)